Phosphatidylethanolamine Biosynthesis (SMP0014208, PW015072)

Organism: Arabidopsis thaliana
Category: Metabolite Pathway / Metabolic

Summary
Phosphatidylethanolamines (PE) are the second most abundant phospholipid in eukaryotic cell membranes, and contrary to phosphatidylcholine, it is concentrated with phosphatidylserine in the cell membrane's inner leaflet. In Arabidopsis thaliana, there exist two phosphatidylethanolamine biosynthesis pathways. The first pathway consists of mainly enzymes localized to either the cytosol or the cell membrane. Cell membrane-localized enzymes in this pathway are not drawn as such for clarity. Instead, they are indicated with a dark green colour and appear to be free floating in the cytosol. This first pathway begins with serine decarboxylase catalyzing the biosynthesis of ethanolamine from serine. It requires pyridoxal 5'-phosphate as a cofactor. Next, choline/ethanolamine kinase, localized to the cell membrane, catalyzes the conversion of ethanolamine to phosphoethanolamine. Then ethanolamine-phosphate cytidylyltransferase, localized to the mitochondria outer membrane, catalyzes the conversion of phosphoethanolamine to CDP-ethanolamine. Last, choline/ethanolaminephosphotransferase, localized to the cell membrane, catalyzes phosphatidylethanolamine CDP-ethanolamine, respectively. The second pathway consists of mainly enzymes localized to the endoplasmic reticulum membrane (also depicted in dark green in the image. Beginning in the cytosol, glycerol-3-phosphate dehydrogenase [NAD(+)] catalyzes the interconversion of glycerone phosphate (from glycolysis) and glycerol 3-phosphate. After glycerol 3-phosphate enters the endoplasmic reticulum, glycerol-3-phosphate acyltransferase esterifies the acyl-group from acyl-CoA to the sn-1 position of glycerol-3-phosphate. Third, 1-acyl-sn-glycerol-3-phosphate acyltransferase 2 catalyzes the conversion of lysophosphatidic acid (LPA or 1-acyl-sn-glycerol 3-phosphate) into phosphatidic acid (PA or 1,2-diacyl-sn-glycerol 3-phosphate) by incorporating an acyl moiety at the 2nd position. Fourth, phosphatidate cytidylyltransferase catalyzes the conversion of a 1,2-diacyl-sn-glycerol 3-phosphate into a CDP-diacylglycerol. It requires a magnesium ion as a cofactor. Fifth, CDP-diacylglycerol--serine O-phosphatidyltransferase catalyzes the synthesis of phosphatidylserine from L-serine and a CDP-diacylglycerol. Last, phosphatidylserine decarboxylase catalyzes the formation of phosphatidylethanolamine from phosphatidylserine. It requires pyruvate as a cofactor.

Proteins
choline/ethanolamine kinase (CK1, Q9M9H6); serine decarboxylase (EMB1075, Q9MA74); phospholipase D alpha (PLDALPHA1, Q38882); phosphatidylserine decarboxylase proenzyme 3 (PSD3, A4GNA8); non-specific phospholipase C4 (NPC4, Q9SRQ7); choline/ethanolaminephosphotransferase 1 (AAPT1, O82567); ethanolamine-phosphate cytidylyltransferase (PECT1, Q9ZVI9); CDP-diacylglycerol--serine O-phosphatidyltransferase (PSS1, F4HXY7); 1-acyl-sn-glycerol-3-phosphate acyltransferase 2 (LPAT2, Q8LG50); phosphatidate cytidylyltransferase 1 (CDS1, O04928); glycerol-3-phosphate dehydrogenase [NAD(+)] (GPDHC1, O22216); glycerol-3-phosphate acyltransferase 1 (GPAT1, Q9SHJ5)

Metabolites
1,2-diacyl-sn-glycerol; 1,2-diacyl-sn-glycerol 3-phosphate; 1-acyl-sn-glycerol 3-phosphate; Adenosine diphosphate; Adenosine triphosphate; CDP-Ethanolamine; Carbon dioxide; Coenzyme A; Cytidine monophosphate; Cytidine triphosphate; Dihydroxyacetone phosphate; Ethanolamine; Glycerol 3-phosphate; Hydrogen Ion; L-Serine; NAD; NADH; O-Phosphoethanolamine; Pyrophosphate; Water; a CDP-diacylglycerol; an L-1-phosphatidylethanolamine; an L-1-phosphatidylserine; long-chain fatty acyl-CoA

Steps
1. Hydrogen Ion + L-Serine => Ethanolamine + Carbon dioxide; catalysed by serine decarboxylase (EMB1075); EC 4.1.1.-; in Cytosol
2. Ethanolamine + Adenosine triphosphate => Adenosine diphosphate + Hydrogen Ion + O-Phosphoethanolamine; catalysed by choline/ethanolamine kinase (CK1); EC 2.7.1.82; in Cell Membrane
3. O-Phosphoethanolamine + Cytidine triphosphate => Pyrophosphate + CDP-Ethanolamine; catalysed by ethanolamine-phosphate cytidylyltransferase (PECT1); EC 2.7.7.14; in Mitochondrial Outer Membrane
4. Dihydroxyacetone phosphate + Hydrogen Ion + NADH <=> NAD + Glycerol 3-phosphate; catalysed by glycerol-3-phosphate dehydrogenase [NAD(+)] (GPDHC1); EC 1.1.1.8; in Cytosol
5. Transport: Glycerol 3-phosphate [Cytosol] => Glycerol 3-phosphate [Endoplasmic Reticulum]
6. long-chain fatty acyl-CoA + Glycerol 3-phosphate => 1-acyl-sn-glycerol 3-phosphate + Coenzyme A; catalysed by glycerol-3-phosphate acyltransferase 1 (GPAT1); EC 2.3.1.15; in Endoplasmic Reticulum
7. long-chain fatty acyl-CoA + 1-acyl-sn-glycerol 3-phosphate => 1,2-diacyl-sn-glycerol 3-phosphate + Coenzyme A; catalysed by 1-acyl-sn-glycerol-3-phosphate acyltransferase 2 (LPAT2); EC 2.3.1.51; in Endoplasmic Reticulum
8. 1,2-diacyl-sn-glycerol 3-phosphate + Cytidine triphosphate => a CDP-diacylglycerol + Pyrophosphate; catalysed by phosphatidate cytidylyltransferase 1 (CDS1); EC 2.7.7.41; in Endoplasmic Reticulum
9. L-Serine + a CDP-diacylglycerol => Cytidine monophosphate + an L-1-phosphatidylserine; catalysed by CDP-diacylglycerol--serine O-phosphatidyltransferase (PSS1); in Endoplasmic Reticulum
10. an L-1-phosphatidylserine => an L-1-phosphatidylethanolamine + Carbon dioxide; catalysed by phosphatidylserine decarboxylase proenzyme 3 (PSD3); in Endoplasmic Reticulum
11. Transport: an L-1-phosphatidylethanolamine [Endoplasmic Reticulum] => an L-1-phosphatidylethanolamine [Cytosol]
12. an L-1-phosphatidylethanolamine + Water => Ethanolamine + 1,2-diacyl-sn-glycerol 3-phosphate; catalysed by phospholipase D alpha (PLDALPHA1); in Cytosol
13. Water + an L-1-phosphatidylethanolamine => 1,2-diacyl-sn-glycerol + O-Phosphoethanolamine; catalysed by non-specific phospholipase C4 (NPC4); in Cell Membrane
14. 1,2-diacyl-sn-glycerol + CDP-Ethanolamine => Cytidine monophosphate + an L-1-phosphatidylethanolamine; catalysed by choline/ethanolaminephosphotransferase 1 (AAPT1); in Cell Membrane

Linked pathways
Glycolysis via Dihydroxyacetone phosphate; Phosphatidylcholine Biosynthesis via O-Phosphoethanolamine

References
PMID 21554450, PMID 15772283, PMID 22791820, PMID 23995083, PMID 15147879, PMID 11130712, PMID 27862469, PMID 14593172, PMID 10617197